Flunarizine
Bos taurus, Comparative Toxicogenomics Database, MeSH D005444

Effects on cell and tissue processes:
- Flunarizine inhibits the reaction [Potassium results in increased catecholamine secretion], in Adrenal Medulla, Chromaffin Cells, Cells, Cultured (PMID 9151946)
- Flunarizine inhibits the reaction [Ruthenium Red results in decreased release of sequestered calcium ion into cytosol], in Adrenal Medulla, Mitochondria (PMID 7540145)
